MNXR101846: Beta-N-acetylhexosaminidase A, lysosomal

Reaction: N-acetyl-D-galactosamine (MNXM1105933) + sulfate (MNXM58) + Chondroitin sulfate A (GalNAc4S-GlcA), degradation product 2 (MNXM8398) = Chondroitin sulfate A (GalNAc4S-GlcA), free chain (MNXM8400) + 2 H2O (WATER)
Not balanced or not checked.

The same reaction in each source database:
- BiGG NACHEXA1ly (Beta-N-acetylhexosaminidase A, lysosomal): N-Acetyl-D-galactosamine + Chondroitin sulfate A (GalNAc4S-GlcA), degradation product 2 + H+ + Sulfate = Chondroitin sulfate A (GalNAc4S-GlcA), free chain + 2 H2O H2O
